Afp: innate immunity interactions
Curated in InnateDB. Organism: Mus musculus.

- Foxa1 physically associates with Afp promoter (physical association; Afp DNA). chromatin immunoprecipitation assay, hepatoma cell line, PMID 14521963